Wnt secretory pathway (in P2 cell at the 4-cell stage) ( C. elegans endoderm induction Wnt signaling pathway Diagram )

Organism: Caenorhabditis elegans
Source: INOH (Pathway Commons 12) MI0018501

Evidence (PubMed): 15473860, 12210516

Steps in order:

1. Palmitoylation
MOM-2 → MOM-2 {palmitoylated}
Location: endoplasmic reticulum
Enzyme or catalyst: MOM-1 [integral component of endoplasmic reticulum membrane]
Evidence (PubMed): 15473860, 10694878, 12210516, 9288750
Leads to: step 2

2. Translocation
MOM-2 {palmitoylated} [endoplasmic reticulum] → MOM-2 {palmitoylated} [extracellular]
Evidence (PubMed): 15473860

Genes (2): mom-1, mom-2